Stk3 (MGI:MGI:1928487)
GO-CAM causal activity model. Organism: Mus musculus.

Annotated activities:
- Stk3 acts causally upstream of or within neural tube formation (results in formation of anatomical entity neural tube) [PMID 19786569]
- Stk3 acts causally upstream of or within protein stabilization [GO_REF:0000008]
- Stk3 acts causally upstream of or within regulation of cell differentiation involved in embryonic placenta development [PMID 24595170]
- Stk3 acts causally upstream of or within cell differentiation involved in embryonic placenta development (occurs in extraembryonic component) [PMID 19786569]
- Stk3 acts causally upstream of or within positive regulation of apoptotic process (occurs in hypertrophic cartilage zone) [PMID 20080598]
- Stk3 acts causally upstream of or within negative regulation of cell population proliferation [PMID 19786569, PMID 20080598]
- Stk3 acts causally upstream of or within positive regulation of fat cell differentiation [PMID 22292086]
- Stk3 acts causally upstream of or within negative regulation of canonical Wnt signaling pathway [PMID 20080598]
- Stk3 acts causally upstream of or within negative regulation of organ growth [PMID 20080598]
- Stk3 acts causally upstream of or within positive regulation of extrinsic apoptotic signaling pathway via death domain receptors [PMID 20080598]
- Stk3 acts causally upstream of or within primitive hemopoiesis (occurs in extraembryonic component) [PMID 19786569]
- Stk3 acts causally upstream of or within positive regulation of phosphatidylinositol 3-kinase/protein kinase B signal transduction [PMID 20080598]
- Stk3 acts causally upstream of or within endocardium development (results in development of heart) [PMID 19786569]
- Stk3 acts causally upstream of or within central nervous system development (results in development of central nervous system) [PMID 19786569]
- Stk3 acts causally upstream of or within positive regulation of hippo signaling [GO_REF:0000008]
- Stk3 acts causally upstream of or within positive regulation of JNK cascade [PMID 20080598]
- Stk3 acts causally upstream of or within hepatocyte apoptotic process [PMID 20080598]
- Stk3 has transcription regulator activator activity [GO_REF:0000008]
Other statements:
- Stk3 (located in cytoplasm) [PMID 11805089]
- Stk3 (part of protein-containing complex) [PMID 19962960]